# Mevidalen (USAN)
KEGG drug D11826

## Properties
- Formula: C24H29Cl2NO3
- Exact mass: 449.1524
- Mol weight: 450.39

## Efficacy
- Antiparkinsonian, Dementia therapeutic agent, Dopamine receptor agonist

## Targets
- DRD1

## Pathways of the targets
- Neuroactive ligand-receptor interaction (hsa04080)
- Dopaminergic synapse (hsa04728)

## Class
- Neuropsychiatric agent
- DG01472  Dopamine agonist
- DG01467  Dopamine D1-receptor agonist

## Classification
- Drug groups > Neuropsychiatric agent > DG01472  Dopamine agonist > DG01467  Dopamine D1-receptor agonist > DG03111  Mevidalen
- Target-based classification of drugs > G Protein-coupled receptors > Rhodopsin family > Dopamine > DRD1

## Comment
- Treatment of Parkinson's disease and Alzheimer's disease
- Chemical structure group: DG03111

## Cross-references
- PubChem: 405226691
- PDB-CCD: G4C[PDBj]
